Compound: Cannabigerol
KEGG compound C20219
Also called: CBG

## Properties
* Formula: C21H32O2
* Exact mass: 316.2402
* Mol weight: 316.48

## Classification
* Lipids > PK  Polyketides > PK15 Phenolic lipids > PK1503 Alkyl resorcinols and derivatives
* Phytochemical compounds > Polyketides > Others > Cannabinoids

## Cross-references
* CAS: 25654-31-3
* PubChem: 163311962
* ChEBI: 69477
